An enzyme

Reaction:
* UDP-alpha-D-glucosamine = UDP-alpha-D-galactosamine

Reactions in KEGG:
* UDP-glucosamine <=> UDP-galactosamine (R03881)

Substrates:
* UDP-alpha-D-glucosamine

Products:
* UDP-alpha-D-galactosamine

Name of this enzyme: UDP-glucosamine 4-epimerase
EC 5.1.3.16
Class: Isomerases > Racemases and epimerases > Acting on carbohydrates and derivatives
Systematic name: UDP-alpha-D-glucosamine 4-epimerase

History:
* EC 5.1.3.16 created 1984

References:
* MALEY F and MALEY GF. The enzymic conversion of glucosamine to galactosamine. Biochim Biophys Acta 31:577-8 (1959) PMID:13628700
* SILBERT JE and BROWN DH. Enzymic synthesis of uridine diphosphate glucosamine and heparin from [14C]glucosamine by a mouse mast-cell tumor. Biochim Biophys Acta 54:590-2 (1961) PMID:14039274
